Pathway: L-tryptophan biosynthesis
Organism: Flavobacterium johnsoniae (strain ATCC 17061 / DSM 2064 / JCM 8514 / BCRC 14874 / CCUG 350202 / NBRC 14942 / NCIMB 11054 / UW101) (Cytophaga johnsonae)

Class: Amino-acid biosynthesis

Sub-pathway: L-tryptophan from chorismate
Step 2 of 5: Anthranilate phosphoribosyltransferase, gene trpD (Fjoh_4893), UniProt A5FA70, EC 2.4.2.18
  N-(5-phospho-beta-D-ribosyl)anthranilate + diphosphate = 5-phospho-alpha-D-ribose 1-diphosphate + anthranilate [RHEA:11768]
  Cofactors: Mg(2+)
  Evidence for the pathway: by sequence model
Step 5 of 5: Tryptophan synthase alpha chain, gene trpA (Fjoh_4899), UniProt A5FA76, EC 4.2.1.20
  (1S,2R)-1-C-(indol-3-yl)glycerol 3-phosphate + L-serine = D-glyceraldehyde 3-phosphate + L-tryptophan + H2O [RHEA:10532]
  Evidence for the pathway: by sequence model
